# T-box(Ile) regulon

Organism: Lactobacillus acidophilus NCFM
Source: RegPrecise 3
Regulator type: RNA regulatory element
Size: 6 genes in 4 operons
Method: comparative genomics reconstruction; positions are relative to the first gene's start codon

Regulated operons:
Operon oppA
  Element: AAGAACAGCTTTGAT... at -499 (score 98.4)
  oppA (LBA1216): Oligopeptide ABC transporter, periplasmic oligopeptide-binding protein OppA (TC 3.A.1.5.1)
Operon oppA-oppA-oppA
  Element: TAATTTAGCTTTGAT... at -318 (score 92.8)
  oppA (LBA1347): Oligopeptide ABC transporter, periplasmic oligopeptide-binding protein OppA (TC 3.A.1.5.1)
  oppA (LBA1346): Oligopeptide ABC transporter, periplasmic oligopeptide-binding protein OppA (TC 3.A.1.5.1)
  oppA (LBA1345): Oligopeptide ABC transporter, periplasmic oligopeptide-binding protein OppA (TC 3.A.1.5.1)
Operon brnQ
  Element: TGAAAACAAAAAGAA... at -313 (score 99.9)
  brnQ (LBA1036): Branched-chain amino acid transport system carrier protein
Operon ileS
  Element: AAATAATAATTAGAT... at -228 (score 62.3)
  ileS (LBA0817): Isoleucyl-tRNA synthetase (EC 6.1.1.5)

Biological process: Amino acid metabolism
Effector: Ile-tRNA
Regulator family: RF00230
Regulog: T-box(Ile) - Lactobacillaceae
